A drug

[Properties]
- Formula: (C23H15N3O)4. 3H2O
- Exact mass: 1450.5177
- Mol weight: 1451.58

[Efficacy]
- Antiepileptic, AMPA receptor antagonist

[Pathways of the targets]
- Neuroactive ligand-receptor interaction (hsa04080)
- Glutamatergic synapse (hsa04724)
- Dopaminergic synapse (hsa04728)

[Metabolism]
- Enzyme: CYP3A

[Class]
- Neuropsychiatric agent
- DG03199  Antiepileptic agent
- DG01569  AMPA receptor antagonist
- Metabolizing enzyme substrate
- DG01633  CYP3A/CYP3A4 substrate

The drug described above: Perampanel hydrate (JAN)
KEGG drug D10780
Also called: Fycompa (TN)

[Classification]
- Anatomical Therapeutic Chemical (ATC) classification > N NERVOUS SYSTEM > N03 ANTIEPILEPTICS > N03A ANTIEPILEPTICS > N03AX Other antiepileptics > N03AX22 Perampanel
- USP drug classification > Anticonvulsants > Anticonvulsants, Other > Perampanel
- Therapeutic category of drugs in Japan > 1  Agents affecting nervous system and sensory organs > 11  Agents affecting central nervous system > 113  Antiepileptics > 1139  Others
- Drug groups > Neuropsychiatric agent > DG03199  Antiepileptic agent > DG01569  AMPA receptor antagonist > DG01901  Perampanel
- Drug groups > Metabolizing enzyme substrate > DG01633  CYP3A/CYP3A4 substrate > DG01901  Perampanel
- Drug classes > Neuropsychiatric agent > DG03199  Antiepileptic agent
- Target-based classification of drugs > Ion channels > Ligand-gated ion channels > Glutamate (ionotropic), non-NMDA > GRIA
- New drug approvals in the USA [br08319.html] > New molecular entities and new therapeutic biological products
- New drug approvals in Europe [br08329.html] > European public assessment reports (EPAR) authorised medicine
- New drug approvals in Japan [br08318.html] > Drugs with new active ingredients
- New drug approvals in the USA, Europe and Japan [br08328.html] > Approval dates by FDA, EMA and PMDA
- Drug metabolizing enzymes and transporters [br08309.html] > Drug metabolizing enzymes

[Comment]
- Therapeutic category: 1139
- ATC code: N03AX22
- Chemical structure group: DG01901
- Product (DG01901): D08964<JP/US> D10780<JP/US>

[Cross-references]
- CAS: 1571982-04-1
- PubChem: 313046638
